gamma-glutamyl-beta-cyanoalanine (Homo sapiens): relations recorded in Recon X
These relations were computed from reaction records, so a cited paper may support only one of the underlying steps.

gamma-glutamyl-beta-cyanoalanine is produced from 3-cyano-L-alanine [PMID 1968061]; L-glutamate(1-) [PMID 1968061].
gamma-glutamyl-beta-cyanoalanine is used to produce 3-cyano-L-alanine [PMID 1968061]; L-glutamate(1-) [PMID 1968061].